Left side:
- 4-hydroxyestrone: CHEBI:87602; formula C18H22O3, charge 0; SMILES C[C@]12CC[C@@H]3c4ccc(O)c(O)c4CC[C@H]3[C@@H]1CCC2=O
- NH4(+) [ammonium]: CHEBI:28938; formula H4N, charge 1; SMILES [NH4+]
- O2 [dioxygen]: CHEBI:15379; formula O2, charge 0; SMILES O=O
Right side:
- pyridinestrone carboxylate [pyridinestrone-3-carboxylate]: CHEBI:137549; formula C18H20NO3, charge -1; SMILES C[C@]12CC[C@@H]3c4ccc(C(=O)[O-])nc4CC[C@H]3[C@@H]1CCC2=O
- 2 x H2O [water]: CHEBI:15377; formula H2O, charge 0; SMILES O
- 2 x H(+) [hydron]: CHEBI:15378; formula H, charge 1; SMILES [H+]
Reaction SMILES (left to right): [H][C@@]12CCC3=C(C=CC(O)=C3O)[C@@]1([H])CC[C@]1(C)C(=O)CC[C@@]21[H].[H][N+]([H])([H])[H].O=O>>[H][C@@]12CCC3=C(C=CC(C(=O)[O-])=N3)[C@@]1([H])CC[C@]1(C)C(=O)CC[C@@]21[H].[H]O[H].[H]O[H].[H+].[H+]
Status: approved, chemically balanced.

Literature: PMID:28552583

These participants make up RHEA:57684: 4-hydroxyestrone + NH4(+) + O2 = pyridinestrone carboxylate + 2 H2O + 2 H(+)
Comment: Multi-step reaction: RHEA:53608 and RHEA:53664.
